Hepatitis B e Antigens
Homo sapiens, Comparative Toxicogenomics Database, MeSH D006513

Interactions in context:
- HNF1A protein results in increased secretion of Hepatitis B e Antigens (PMID 32687838)

Effects on cell and tissue processes:
- [baicalin results in increased negative regulation of viral translation] which results in decreased secretion of Hepatitis B e Antigens, in Hep G2 Cells (PMID 32687838)
